One subsystem of Published model iAN840m, a genome-scale metabolic model of an organism that the file does not name: 1 reaction and 1 gene.
The model file names no subsystems; reactions are grouped by the subsystem or pathway that their identifiers have in BiGG, VMH, KEGG or MetaCyc, so a group may be only a fragment of its pathway.

1. 2C methyl D erythritol 2,4 cyclodiphosphate dehydratase
   2 C methyl D erythritol 2 4 cyclodiphosphate + H_H => 1 hydroxy 2 methyl 2 E butenyl 4 diphosphate + H2O_H2O  (cytosol)
   Genes: ispG

Subsystem: Polyprenyl Metabolism